CAV2 (Homo sapiens): relations recorded in Comparative Toxicogenomics Database
Pathway Commons computed the links between genes from records about chemicals. Many just mean that two genes share a chemical or a treatment in the cited papers.

CAV2 changes the state of NR1H4 [PMID 14647059, 19445040]; SLCO1B1 [PMID 14647059, 31254566].
CAV2 has its expression controlled by FSHB [PMID 18535249]; INS [PMID 28628672]; NOG [PMID 27188386]; PPARA [PMID 19710929].
CAV2 is affected by (-)-epigallocatechin 3-gallate [PMID 22079256]; 17beta-estradiol [PMID 19619570, 20823114]; 2,3,7,8-tetrachlorodibenzodioxine [PMID 19619570, 19770486, 21215274, 23152189]; 3-isobutyl-1-methyl-7H-xanthine [PMID 28628672]; 5-fluorouracil [PMID 16510598, 24737281]; Arsenic Trioxide [PMID 15725085, 15761015, 15894607]; Bisphenol A diglycidyl ether [PMID 16806087]; Bisphenol B [PMID 34186270]; FR900359 [PMID 37730182]; Rosiglitazone [PMID 16806087]; S-(1,2-dichlorovinyl)-L-cysteine [PMID 35811015]; all-trans-retinoic acid [PMID 15894607]; benzo[a]pyrene [PMID 27901495]; bis(2-ethylhexyl) phthalate [PMID 31163220]; bisphenol A [PMID 29275510, 30816183]; bisphenol F [PMID 28628672, 34186270]; bucladesine [PMID 20823114]; butan-1-ol [PMID 29432896]; butanal [PMID 26079696]; cadmium dichloride [PMID 25993096, 26472689]; carbamazepine [PMID 25979313]; chloropicrin [PMID 26352163, 28476498]; chromium(6+) [PMID 30690063]; cisplatin [PMID 30871063]; cobalt dichloride [PMID 19320972, 24386269].
CAV2 is affected by cyclosporin A [PMID 20106945, 27989131]; dexamethasone [PMID 25047013, 28628672]; dimethylarsinic acid [PMID 17720352]; dimethylarsinous acid [PMID 23487506]; dorsomorphin [PMID 27188386]; doxorubicin [PMID 29803840]; entinostat [PMID 27188386]; hexadecanoic acid [PMID 30547786]; indometacin [PMID 28628672]; isobutanol [PMID 29432896]; lead(0) [PMID 28903495]; medroxyprogesterone acetate [PMID 20823114]; mercury dibromide [PMID 26272509, 27188386]; methotrexate [PMID 17379860]; methylmercury chloride [PMID 28001369]; oleic acid [PMID 30547786]; p-chloromercuribenzoic acid [PMID 26272509, 27188386]; paraquat [PMID 35182771]; phenylmercury acetate [PMID 26272509, 27188386]; pirinixic acid [PMID 19710929]; potassium chromate [PMID 22079256, 22714537]; sunitinib [PMID 31533062]; temozolomide [PMID 31758290]; tert-butyl hydroperoxide [PMID 15336504]; testosterone [PMID 18535249].
CAV2 is affected by triadimefon [PMID 26705709]; trichostatin A [PMID 24935251]; valproic acid [PMID 15901671, 23179753, 24383497, 24935251, 26272509, 27188386 and 2 more].